Curated chemical-gene interactions, Comparative Toxicogenomics Database
Organism: Homo sapiens

Interactions in context:
- [NVP-BSK805 co-treated with the compound] results in increased expression of BBC3 protein (PMID 26242912)
- [NVP-BSK805 co-treated with the compound] results in increased expression of BCL2L11 protein modified form (PMID 26242912)

Effects on cell and tissue processes:
- [NVP-BSK805 co-treated with the compound] results in increased positive regulation of apoptotic process, in HCT116 Cells (PMID 26242912)

Compound: PF-4708671 (MeSH C552719)
